Source: MetaCyc pathway diagram

Processes:
1. DMAPP + trp => 4-(3-methylbut-2-enyl)-L-tryptophan + diphosphate
   catalysed by: DmaW; 2G18040 (needs or is activated by Mg2+)
2. 4-(3-methylbut-2-enyl)-L-tryptophan + SAM => SAH + 2 H+ + 4-(3-methylbut-2-enyl)-L-abrine
   catalysed by: EasF; 4-dimethylallyltryptophan N-methyltransferase
3. 4-(3-methylbut-2-enyl)-L-abrine + H2O + 2 H+ + 2 A => 2 A(H2) + chanoclavine-I + CO2
   catalysed by: EasE
4. chanoclavine-I + NAD+ => NADH + H+ + chanoclavine-I aldehyde
   catalysed by: EasD; chanoclavine-I dehydrogenase
5. chanoclavine-I aldehyde => 6,8-dimethyl-6,7,8,9-tetradehydroergoline + H2O
6. H+ + NADPH + 6,8-dimethyl-6,7,8,9-tetradehydroergoline => NADP+ + agroclavine
   catalysed by: EasG
7. agroclavine + O2 + H+ + NADPH => H2O + elymoclavine + NADP+
8. H+ + NADPH + O2 + elymoclavine => elymoclavine aldehyde + 2 H2O + NADP+
   catalysed by: CloA
9. O2 + NADPH + elymoclavine aldehyde => H2O + paspalate + NADP+
   catalysed by: CloA
10. paspalate => lysergate
11. pro + ala + phe + lysergate + H+ + A => A(H2) + 3 H2O + ergotamine
   catalysed by: D-lysergyl-peptide synthetase (LPS2, LPS1)

Pathway name: superpathway of ergotamine biosynthesis

Identifier: PWY-6503
